ACAD8 (Homo sapiens): relations recorded in PathBank
The pairs below are inferred automatically from reactions and complexes. Any citations are for those, not for the pair itself.

ACAD8 catalyses a step that follows the step catalysed by ACADL [PMID 1047780, 2565344, 3035565, 7698750, 8276399, 8973539 and 9 more].
ACAD8 catalyses a step that precedes the step catalysed by ACADL.